Mouse Ext1 PMID:20404326
GO-CAM causal activity model. Organism: Mus musculus.

Activities in causal order:
1. activity of Ext1 [mutant phenotype: PMID 20404326]
   is causally upstream of or within step 2 (cellular response to BMP stimulus) [mutant phenotype: PMID 20404326]
2. cellular response to BMP stimulus
   part of: BMP signaling pathway (part of limb development) [PMID 20404326]
3. activity of Ext1 [mutant phenotype: PMID 20404326]
   is causally upstream of or within step 4 (chondrocyte differentiation) [mutant phenotype: PMID 20404326]
4. chondrocyte differentiation
   part of: limb bud formation (part of limb development) [PMID 20404326]
5. activity of Ext1 [mutant phenotype: PMID 20404326]
   is causally upstream of or within step 6 (mesenchymal cell differentiation involved in bone development) [mutant phenotype: PMID 20404326]
6. mesenchymal cell differentiation involved in bone development
   part of: limb bud formation (part of limb development) [PMID 20404326]
7. activity of Ext1 [mutant phenotype: PMID 20404326]
   is causally upstream of or within step 8 (limb joint morphogenesis) [mutant phenotype: PMID 20404326]
8. limb joint morphogenesis
   part of: limb development [PMID 20404326]
9. activity of Ext1 [mutant phenotype: PMID 20404326]
   is causally upstream of or within step 10 (bone morphogenesis) [mutant phenotype: PMID 20404326]
10. bone morphogenesis
   part of: limb development [PMID 20404326]

Gene products: Ext1